Pathway figure: Phosphoinositide 3-kinase (PI3K)/AKT/mechanistic target of rapamycin (mTOR) signaling pathway in medulloblastoma subgroups
Paper: Advancing Medulloblastoma Treatment: Molecular Mechanisms, Drug Repurposing, and Precision Therapies. Mohammed A. Abdel-Rasol, et al. Mol Diagn Ther. 2025 Oct 31;30(1). PMC12847137, F2
Automatic matches of the figure's words to Homo sapiens gene names (unchecked): BAD, EIF4E, SHH, SMO, GLI1, CTNNB1, PTEN, MYC

Caption: Phosphoinositide 3-kinase (PI3K)/AKT/mechanistic target of rapamycin (mTOR) signaling pathway in medulloblastoma subgroups. 4EBP1 eukaryotic translation initiation factor 4E-binding protein 1, ABCG2 ATP-binding cassette subfamily G member 2, BAD Bcl-2 associated death promoter, eIF4E eukaryotic translation initiation factor 4E, EZH2 enhancer of Zeste homolog 2, GLI1 GLI Family Zinc Finger 1 Transcription Factor, IGF-1R insulin-like growth factor 1 receptor, IRS1 insulin receptor substrate 1, MYC myelocytomatosis oncogene, MYCN myelocytomatosis neuroblastoma oncogene, NF-κB nuclear factor kappa B, PDGFRα platelet-derived growth factor receptor alpha, PIK3CA phosphoinositide 3-kinase catalytic subunit alpha, PIK3R1 phosphoinositide 3-kinase regulatory subunit 1, PTEN phosphatase and tensin homolog, S6K ribosomal protein S6 kinase, SHH Sonic Hedgehog, SMO Smoothened Receptor, WNT Wingless-Integrated
